XMP biosynthesis via salvage pathway in Clostridium botulinum (strain Eklund 17B / Type B)

Class: Purine metabolism

Sub-pathway: XMP from xanthine
Step 1 of 1: Xanthine phosphoribosyltransferase, gene xpt (CLL_A1697), UniProt B2TL11, EC 2.4.2.22
  XMP + diphosphate = xanthine + 5-phospho-alpha-D-ribose 1-diphosphate [RHEA:10800]
  Location: Cytoplasm
  Evidence for the pathway: by sequence model
